Heme A synthase (gene CTAA, UniProt B9EB26, HMDBP14063); also called HAS, Cytochrome aa3-controlling protein

Organism: Macrococcoides caseolyticum JCSC5402
EC: 1.17.99.9
Specific function: Catalyzes the oxidation of the C8 methyl side group on heme O porphyrin ring into a formyl group.
Domains: COX15-CtaA (PF02628)

Pathways
Biosynthesis of cofactors (map01240); Biosynthesis of secondary metabolites (map01110); heme A biosynthesis; Oxidative phosphorylation (map00190); Porphyrin and chlorophyll metabolism (map00860); Two-component system (map02020)

Gene Ontology
Biological process: heme a biosynthetic process
Cellular component: integral to membrane; plasma membrane
Molecular function: oxidoreductase activity, acting on the CH-CH group of donors

References
PMID 19074389